Pathway figure: Refining the Clinical Pathway for Nasotracheal Intubation: An Updated Decision Making Algorithm
Paper: Refining the Clinical Pathway for Nasotracheal Intubation: An Updated Decision Making Algorithm. Mahesh Desilva, et al. J Clin Med. 2025 Nov;14(21). PMC12610429, F2

Caption: Orotracheal Intubation (OTI) to Nasotracheal Intubation (NTI) conversion algorithm illustrates published OTI to NTI conversion techniques to date, including direct (with glottic visualization) and indirect (without glottic visualization) pathways [6,56,57,58,59,60,61]. Reprinted with permission. NTI = Nasotracheal Intubation; OTI = Orotacheal Intubation; OETT = Oral Endotracheal Tube; NETT = Nasal Endotracheal Tube; FIS = Flexible Intubation Scope; AEC = Airway Exchange Catheter; VL = Videolaryngoscope; NETT = Nasal Endotracheal Tube
